Organism: Homo sapiens

Components:
CBX7 (Chromobox protein homolog 7, UniProt O95931)
PCGF2 (Polycomb group RING finger protein 2, UniProt P35227)
PHC3 (Polyhomeotic-like protein 3, UniProt Q8NDX5)
RNF2 (E3 ubiquitin-protein ligase RING2, UniProt Q99496)

EC: 2.3.2.27
PDB structures: 3GS2
Evidence: biological system reconstruction evidence based on inference from background scientific knowledge used in manual assertion (ECO:0005547)
References: PMID 28087428, PMID 33202645, PMID 34009336, PMID 34659360, PMID 34680880, PMID 20696397

Complex: Polycomb repressive complex 1, RING2-PCGF2-CBX7-PHC3 variant
Complex Portal accession: CPX-7532
Also called: Canonical PRC1 complex; RING1B-PCGF2-CBX7-PHC3 complex; cPRC1.2 complex

E3 ubiquitin-protein ligase that acts as a transcriptional repressor by mediating the monoubiquitination of Lys-119 of histone H2A, compacting chromatin, stalling RNA polymerase II and transcriptionally silencing genes. CBX7 plays a role in stem cell self-renewal.

Properties: The RING2 and PCGF component associate through extensive contacts between partially hydrophilic surfaces of their RING fingers, forming a heterodimeric RING ubiquitin ligase. The Ub-like motif in RING2 binds the CBX protein. Ub-like motifs of PCGF2/4 proteins bind PHC family members. PRC1 aggregates may form in a cooperativity-driven, hierarchical manner, for example through heterodimerization of RING1-RING2. MBT domain (IPR004092) proteins are often found associated with these complexes.

Gene Ontology: negative regulation of DNA-templated transcription (GO:0045892); histone ubiquitin ligase activity (H2A-K119 specific) (GO:0140862); chromatin (GO:0000785); heterochromatin formation (GO:0031507); PRC1 complex (GO:0035102)